Reaction: UDP (MNXM1102128) + Flavonol-7-O-beta-D-glucosides (MNXM731344) = UDP-alpha-D-glucose (MNXM1364019) + a flavonol (MNXM737529)
Not balanced or not checked.
Compounds:
- UDP (MNXM1102128; chebi:58223), C9H11N2O12P2, charge -3, SMILES O=C1C=CN([C@@H]2O[C@H](COP(=O)([O-])OP(=O)([O-])[O-])[C@@H](O)[C@H]2O)C(=O)N1
- Flavonol-7-O-beta-D-glucosides (MNXM731344; seedM:cpd27082), C21H11O9*8, charge -1, SMILES [*]C1=C([*])C([*])=C(C2=C([O-])C(=O)C3=C([*])C([*])=C(O[C@@H]4O[C@H](CO)[C@@H](O)[C@H](O)[C@H]4O)C([*])=C3O2)C([*])=C1[*]
- UDP-alpha-D-glucose (MNXM1364019; chebi:58885), C15H22N2O17P2, charge -2, SMILES O=C1C=CN([C@@H]2O[C@H](COP(=O)([O-])OP(=O)([O-])O[C@H]3O[C@H](CO)[C@@H](O)[C@H](O)[C@H]3O)[C@@H](O)[C@H]2O)C(=O)N1
- a flavonol (MNXM737529; chebi:28802), C15HO3*9, charge 0, SMILES [*]C1=C([*])C([*])=C(C2=C(O)C(=O)C3=C(O2)C([*])=C([*])C([*])=C3[*])C([*])=C1[*]

The same reaction in each source database:
- ModelSEED: Flavonols + UDP-GLUCOSE = UDP + Flavonol-7-O-beta-D-glucosides
- ModelSEED: UDP-glucose + Flavonols = UDP + H+ + Flavonol-7-O-beta-D-glucosides

Names: UDP-glucose:flavonol 7-O-beta-D-glucosyltransferase; 2.4.1.237-RXN.c; UDP-glucose:flavonol 7-O-glucosyltransferase; flavonol 7-O-beta-glucosyltransferase; 2.4.1.237-RXN.e
EC numbers: 2.4.1.237 (flavonol 7-O-beta-glucosyltransferase)
Source identifiers: ModelSEED rxn17582, ModelSEED rxn37928, ModelSEED rxn47721
MetaNetX MNXR174122
